Paclitaxel (part 2 of 2)
Rattus norvegicus, Comparative Toxicogenomics Database, MeSH D017239

- AGT protein promotes the reaction [Paclitaxel results in increased apoptotic process], in Myocytes, Cardiac, Cells, Cultured (PMID 17917407)
- Colchicine inhibits the reaction [AGT protein promotes the reaction [Paclitaxel results in increased apoptotic process]], in Myocytes, Cardiac, Cells, Cultured (PMID 17917407)
- Colchicine inhibits the reaction [Paclitaxel promotes the reaction [AGT protein results in increased apoptotic process]], in Myocytes, Cardiac, Cells, Cultured (PMID 17917407)
- Paclitaxel inhibits the reaction [Colchicine results in increased apoptotic process], in Cerebellum, Neurons (PMID 7537689)
- Paclitaxel promotes the reaction [AGT protein results in increased apoptotic process], in Myocytes, Cardiac, Cells, Cultured (PMID 17917407)
- Paclitaxel results in increased apoptotic process, in Myocytes, Cardiac, Cells, Cultured (PMID 17917407)
- 3-methyladenine inhibits the reaction [Paclitaxel inhibits the reaction [[Cadmium affects ATP metabolic process] which results in decreased abundance of Adenosine Triphosphate]], in Cerebral Cortex, Neurons, Cells, Cultured (PMID 26582496)
- Paclitaxel inhibits the reaction [[Cadmium affects ATP metabolic process] which results in decreased abundance of Adenosine Triphosphate], in Cerebral Cortex, Neurons, Cells, Cultured (PMID 26582496)
- FXN affects the reaction [Thioctic Acid inhibits the reaction [Paclitaxel results in decreased axon extension]], in Embryo, Mammalian, Ganglia, Spinal, Neurons, Cells, Cultured (PMID 18809400)
- Paclitaxel results in decreased axon extension, in Embryo, Mammalian, Ganglia, Spinal, Neurons, Cells, Cultured (PMID 18809400)
- Thioctic Acid inhibits the reaction [Paclitaxel results in decreased axon extension], in Embryo, Mammalian, Ganglia, Spinal, Neurons, Cells, Cultured (PMID 18809400)
- Minocycline inhibits the reaction [Paclitaxel results in increased behavioral response to pain], in Foot (PMID 38459698)
- necrostatin-1 inhibits the reaction [Paclitaxel results in increased behavioral response to pain], in Foot (PMID 34056794)
- Paclitaxel results in increased behavioral response to pain, in Foot (PMID 34056794, 38459698)
- Cannabidiol inhibits the reaction [Paclitaxel results in increased cell death], in Embryo, Mammalian, Ganglia, Spinal, Cells, Cultured (PMID 31077084)
- CGP 37157 inhibits the reaction [Cannabidiol inhibits the reaction [Paclitaxel results in increased cell death]], in Embryo, Mammalian, Ganglia, Spinal, Cells, Cultured (PMID 31077084)
- Paclitaxel results in increased cell death, in Embryo, Mammalian, Ganglia, Spinal, Cells, Cultured (PMID 31077084)
- SLC8B1 protein affects the reaction [Cannabidiol inhibits the reaction [Paclitaxel results in increased cell death]], in Embryo, Mammalian, Ganglia, Spinal, Cells, Cultured (PMID 31077084)
- Hesperidin inhibits the reaction [Paclitaxel results in decreased cell division], in Testis (PMID 36966900)
- Paclitaxel results in decreased cell division, in Testis (PMID 36966900)
- Paclitaxel results in decreased cell population proliferation, in Aorta, Endothelial Cells, Cells, Cultured (PMID 19815708)
- [[Cadmium Chloride results in increased abundance of Cadmium] which results in increased cellular metabolic process] which results in decreased susceptibility to Paclitaxel, in Liver, Cell Line (PMID 33188856)
- Paclitaxel inhibits the reaction [Cadmium results in increased cytoplasmic microtubule depolymerization], in Cerebral Cortex, Neurons, Cells, Cultured (PMID 26582496)
- necrostatin-1 inhibits the reaction [Paclitaxel results in increased detection of mechanical stimulus involved in sensory perception of pain], in Foot (PMID 34056794)
- Paclitaxel results in increased detection of mechanical stimulus involved in sensory perception of pain, in Hindlimb, Foot (PMID 28587902)
- Paclitaxel results in increased detection of mechanical stimulus involved in sensory perception of pain, in Foot (PMID 34056794)
- 2-(2-amino-3-methoxyphenyl)-4H-1-benzopyran-4-one inhibits the reaction [Trimetazidine inhibits the reaction [[Paclitaxel results in increased detection of oxidative stress] which results in decreased abundance of Glutathione]], in Sciatic Nerve (PMID 35662665)
- 2-(2-amino-3-methoxyphenyl)-4H-1-benzopyran-4-one inhibits the reaction [Trimetazidine inhibits the reaction [[Paclitaxel results in increased detection of oxidative stress] which results in increased abundance of Malondialdehyde]], in Sciatic Nerve (PMID 35662665)
- Paclitaxel results in increased detection of oxidative stress, in Sciatic Nerve (PMID 35662665)
- Paclitaxel results in increased detection of oxidative stress, in Testis (PMID 37949423)
- [Paclitaxel results in increased detection of oxidative stress] which results in decreased abundance of Glutathione, in Sciatic Nerve (PMID 35662665)
- [Paclitaxel results in increased detection of oxidative stress] which results in decreased abundance of Glutathione, in Testis (PMID 37949423)
- [Paclitaxel results in increased detection of oxidative stress] which results in increased abundance of 8-Hydroxy-2'-Deoxyguanosine, in Testis (PMID 37949423)
- [Paclitaxel results in increased detection of oxidative stress] which results in increased abundance of Malondialdehyde, in Sciatic Nerve (PMID 35662665)
- [Paclitaxel results in increased detection of oxidative stress] which results in increased abundance of Malondialdehyde, in Testis (PMID 37949423)
- parthenolide inhibits the reaction [[Paclitaxel results in increased detection of oxidative stress] which results in decreased abundance of Glutathione], in Testis (PMID 37949423)
- parthenolide inhibits the reaction [[Paclitaxel results in increased detection of oxidative stress] which results in increased abundance of 8-Hydroxy-2'-Deoxyguanosine], in Testis (PMID 37949423)
- parthenolide inhibits the reaction [[Paclitaxel results in increased detection of oxidative stress] which results in increased abundance of Malondialdehyde], in Testis (PMID 37949423)
- Trimetazidine inhibits the reaction [[Paclitaxel results in increased detection of oxidative stress] which results in decreased abundance of Glutathione], in Sciatic Nerve (PMID 35662665)
- Trimetazidine inhibits the reaction [[Paclitaxel results in increased detection of oxidative stress] which results in increased abundance of Malondialdehyde], in Sciatic Nerve (PMID 35662665)
- necrostatin-1 inhibits the reaction [Paclitaxel results in increased detection of temperature stimulus involved in sensory perception of pain], in Foot (PMID 34056794)
- Paclitaxel results in increased detection of temperature stimulus involved in sensory perception of pain, in Foot (PMID 34056794)
- necrostatin-1 inhibits the reaction [Paclitaxel results in increased glial cell activation], in Ganglia, Spinal, Neuroglia (PMID 34056794)
- Paclitaxel results in increased glial cell activation, in Ganglia, Spinal, Neuroglia (PMID 34056794)
- Hesperidin inhibits the reaction [[Paclitaxel affects glutathione metabolic process] which results in decreased abundance of Glutathione], in Testis (PMID 36966900)
- Paclitaxel affects glutathione metabolic process, in Testis (PMID 36966900)
- [Paclitaxel affects glutathione metabolic process] which results in decreased abundance of Glutathione, in Testis (PMID 36966900)
- Hesperidin inhibits the reaction [Paclitaxel results in decreased glutathione peroxidase activity], in Testis (PMID 36966900)
- Paclitaxel results in decreased glutathione peroxidase activity, in Testis (PMID 36966900, 37949423)
- parthenolide inhibits the reaction [Paclitaxel results in decreased glutathione peroxidase activity], in Testis (PMID 37949423)
- Paclitaxel results in decreased glutathione transferase activity, in Testis (PMID 37949423)
- parthenolide inhibits the reaction [Paclitaxel results in decreased glutathione transferase activity], in Testis (PMID 37949423)
- 2-(2-amino-3-methoxyphenyl)-4H-1-benzopyran-4-one inhibits the reaction [Trimetazidine inhibits the reaction [Paclitaxel results in increased inflammatory response]], in Sciatic Nerve (PMID 35662665)
- necrostatin-1 inhibits the reaction [Paclitaxel results in increased inflammatory response], in Spinal Cord Dorsal Horn (PMID 38459698)
- necrostatin-1 inhibits the reaction [[Paclitaxel results in increased inflammatory response] which results in increased expression of IL1B protein], in Spinal Cord Dorsal Horn (PMID 38459698)
- necrostatin-1 inhibits the reaction [[Paclitaxel results in increased inflammatory response] which results in increased expression of TNF protein], in Spinal Cord Dorsal Horn (PMID 38459698)
- Paclitaxel results in increased inflammatory response, in Sciatic Nerve (PMID 35662665)
- Paclitaxel results in increased inflammatory response, in Spinal Cord Dorsal Horn (PMID 38459698)
- [Paclitaxel results in increased inflammatory response] which results in increased expression of IL1B protein, in Spinal Cord Dorsal Horn (PMID 38459698)
- [Paclitaxel results in increased inflammatory response] which results in increased expression of TNF protein, in Spinal Cord Dorsal Horn (PMID 38459698)
- Trimetazidine inhibits the reaction [Paclitaxel results in increased inflammatory response], in Sciatic Nerve (PMID 35662665)
- Hesperidin inhibits the reaction [[Paclitaxel results in increased lipid oxidation] which results in increased abundance of Malondialdehyde], in Testis (PMID 36966900)
- Paclitaxel results in increased lipid oxidation, in Testis (PMID 36966900)
- [Paclitaxel results in increased lipid oxidation] which results in increased abundance of Malondialdehyde, in Testis (PMID 36966900)
- Hesperidin inhibits the reaction [Paclitaxel results in increased membrane lipid catabolic process], in Liver (PMID 35921949)
- Hesperidin inhibits the reaction [Paclitaxel results in increased membrane lipid catabolic process], in Kidney (PMID 35921949)
- Paclitaxel results in increased membrane lipid catabolic process, in Kidney (PMID 35921949)
- Paclitaxel results in increased membrane lipid catabolic process, in Liver (PMID 35921949)
- [Paclitaxel results in increased membrane lipid catabolic process] which results in increased abundance of Malondialdehyde, in Liver (PMID 27496854)
- royal jelly inhibits the reaction [[Paclitaxel results in increased membrane lipid catabolic process] which results in increased abundance of Malondialdehyde], in Liver (PMID 27496854)
- 1-((3-benzyl-3-methyl-2,3-dihydro-1-benzofuran-6-yl)carbonyl)piperidine inhibits the reaction [Paclitaxel results in increased microglial cell activation], in Spinal Cord Dorsal Horn, Microglia (PMID 30414958)
- 1-((3-benzyl-3-methyl-2,3-dihydro-1-benzofuran-6-yl)carbonyl)piperidine inhibits the reaction [[Paclitaxel results in increased microglial cell activation] which results in increased expression of CNR2 protein], in Spinal Cord Dorsal Horn, Microglia (PMID 30414958)
- Minocycline inhibits the reaction [Paclitaxel results in increased microglial cell activation], in Spinal Cord Dorsal Horn (PMID 38459698)
- Paclitaxel results in increased microglial cell activation, in Spinal Cord Dorsal Horn, Microglia (PMID 30414958)
- Paclitaxel results in increased microglial cell activation, in Spinal Cord Dorsal Horn (PMID 38459698)
- [Paclitaxel results in increased microglial cell activation] which results in increased expression of CNR2 protein, in Spinal Cord Dorsal Horn, Microglia (PMID 30414958)
- Paclitaxel results in decreased mitochondrion morphogenesis, in Embryo, Mammalian, Ganglia, Spinal, Neurons, Cells, Cultured, Mitochondria (PMID 18809400)
- Thioctic Acid inhibits the reaction [Paclitaxel results in decreased mitochondrion morphogenesis], in Embryo, Mammalian, Ganglia, Spinal, Neurons, Cells, Cultured, Mitochondria (PMID 18809400)
- Paclitaxel inhibits the reaction [annonacin results in increased mitochondrion transport along microtubule], in Brain, Neurons, Cells, Cultured, Mitochondria (PMID 17634376)
- Minocycline inhibits the reaction [Paclitaxel results in increased necroptotic process], in Spinal Cord Dorsal Horn (PMID 38459698)
- necrostatin-1 inhibits the reaction [Paclitaxel results in increased necroptotic process], in Ganglia, Spinal, Neurons (PMID 34056794)
- necrostatin-1 inhibits the reaction [Paclitaxel results in increased necroptotic process], in Spinal Cord Dorsal Horn (PMID 38459698)
- Paclitaxel results in increased necroptotic process, in Ganglia, Spinal, Neurons (PMID 34056794)
- Paclitaxel results in increased necroptotic process, in Spinal Cord Dorsal Horn (PMID 38459698)
- [Paclitaxel results in increased necroptotic process] which results in increased expression of MLKL protein, in Spinal Cord Dorsal Horn (PMID 38459698)
- [Paclitaxel results in increased necroptotic process] which results in increased expression of RIPK3 protein, in Spinal Cord Dorsal Horn (PMID 38459698)
- Paclitaxel results in increased negative regulation of neuron projection development, in Ganglia, Spinal, Cells, Cultured (PMID 28115644)
- Paclitaxel results in increased negative regulation of superoxide dismutase activity, in Liver (PMID 27496854)
- royal jelly inhibits the reaction [Paclitaxel results in increased negative regulation of superoxide dismutase activity], in Liver (PMID 27496854)
- Paclitaxel affects neuronal cell body, in Ganglia, Spinal, Cells, Cultured (PMID 28115644)
- Paclitaxel results in decreased neuronal cell body, in Ganglia, Spinal, Neurons, Cells, Cultured (PMID 33410881)
- Paclitaxel results in decreased neuron projection arborization, in Ganglia, Spinal, Neurons, Cells, Cultured (PMID 26883566)
- Paclitaxel results in decreased neuron projection development, in Ganglia, Spinal, Neurons, Cells, Cultured (PMID 26883566)
- Paclitaxel results in increased positive regulation of neuron apoptotic process, in Embryo, Mammalian, Ganglia, Spinal, Neurons, Cells, Cultured (PMID 18809400)
- Thioctic Acid inhibits the reaction [Paclitaxel results in increased positive regulation of neuron apoptotic process], in Embryo, Mammalian, Ganglia, Spinal, Neurons, Cells, Cultured (PMID 18809400)
- Paclitaxel results in increased positive regulation of protein oxidation, in Liver (PMID 27496854)
- royal jelly inhibits the reaction [Paclitaxel results in increased positive regulation of protein oxidation], in Liver (PMID 27496854)
- Paclitaxel promotes the reaction [Cadmium results in increased protein lipidation involved in autophagosome assembly], in Cerebral Cortex, Neurons, Cells, Cultured (PMID 26582496)
- 3-methyladenine promotes the reaction [Paclitaxel promotes the reaction [Cadmium affects regulation of mitochondrial membrane potential]], in Cerebral Cortex, Neurons, Cells, Cultured (PMID 26582496)
- Paclitaxel affects regulation of mitochondrial membrane potential, in Embryo, Mammalian, Ganglia, Spinal, Neurons, Cells, Cultured, Mitochondria, Mitochondrial Membranes (PMID 18809400)
- Paclitaxel promotes the reaction [Cadmium affects regulation of mitochondrial membrane potential], in Cerebral Cortex, Neurons, Cells, Cultured (PMID 26582496)
- Thioctic Acid inhibits the reaction [Paclitaxel affects regulation of mitochondrial membrane potential], in Embryo, Mammalian, Ganglia, Spinal, Neurons, Cells, Cultured, Mitochondria, Mitochondrial Membranes (PMID 18809400)
- 2-(2-amino-3-methoxyphenyl)-4H-1-benzopyran-4-one inhibits the reaction [Trimetazidine inhibits the reaction [Paclitaxel results in increased response to cold]], in Foot (PMID 35662665)
- Paclitaxel results in increased response to cold, in Foot (PMID 35662665)
- Trimetazidine inhibits the reaction [Paclitaxel results in increased response to cold], in Foot (PMID 35662665)
- 2-(2-amino-3-methoxyphenyl)-4H-1-benzopyran-4-one inhibits the reaction [Trimetazidine inhibits the reaction [Paclitaxel results in increased response to heat]], in Foot (PMID 35662665)
- Paclitaxel results in increased response to heat, in Foot (PMID 35662665)
- Trimetazidine inhibits the reaction [Paclitaxel results in increased response to heat], in Foot (PMID 35662665)
- 2-(2-amino-3-methoxyphenyl)-4H-1-benzopyran-4-one inhibits the reaction [Trimetazidine inhibits the reaction [Paclitaxel results in increased response to mechanical stimulus]], in Foot (PMID 35662665)
- Paclitaxel results in increased response to mechanical stimulus, in Foot (PMID 35662665)
- Trimetazidine inhibits the reaction [Paclitaxel results in increased response to mechanical stimulus], in Foot (PMID 35662665)
- [Paclitaxel results in increased response to nitrosative stress] which results in increased abundance of Nitric Oxide, in Liver (PMID 27496854)
- Hesperidin inhibits the reaction [Paclitaxel results in decreased spermatogenesis], in Seminiferous Tubules, Spermatozoa (PMID 36966900)
- Paclitaxel results in decreased spermatogenesis, in Seminiferous Tubules, Spermatozoa (PMID 36966900)
- Hesperidin inhibits the reaction [Paclitaxel results in decreased superoxide dismutase activity], in Testis (PMID 36966900)
- Paclitaxel results in decreased superoxide dismutase activity, in Testis (PMID 36966900, 37949423)
- parthenolide inhibits the reaction [Paclitaxel results in decreased superoxide dismutase activity], in Testis (PMID 37949423)
